Type: synthetic organic

Targets:
- M1 receptor [CHRM1] (antagonist; pKi 9.3; human; PMID 1994002)
- M1 receptor [Chrm1] (antagonist; pKi 8.9; rat; PMID 1325587)
- M2 receptor [Chrm2] (antagonist; pKi 8.2; rat; PMID 1325587, 9454790)
- M2 receptor [CHRM2] (antagonist, non-selective; pKi 8.4; human; PMID 1994002)
- M3 receptor [CHRM3] (antagonist; pKi 9.3; human; PMID 1994002)
- M3 receptor [Chrm3] (antagonist; pKi 9.2; rat; PMID 1325587)
- M4 receptor [Chrm4] (antagonist; pKi 9.1; rat; PMID 1325587)
- M4 receptor [CHRM4] (antagonist; pKi 8.9; human; PMID 1994002)
- M5 receptor [Chrm5] (antagonist; pKi 8.9; rat; PMID 1325587)
- M5 receptor [CHRM5] (antagonist; pKi 9.0; human; PMID 1994002)

Ligand: 4-DAMP